Pathway: spermidine biosynthesis
Organism: Pyrobaculum calidifontis (strain DSM 21063 / JCM 11548 / VA1)

Class: Amine and polyamine biosynthesis

Sub-pathway: spermidine from putrescine
Step 1 of 1: Polyamine aminopropyltransferase, gene speE (Pcal_0772), UniProt A3MU81, EC 2.5.1.16
  S-adenosyl 3-(methylsulfanyl)propylamine + putrescine = S-methyl-5'-thioadenosine + spermidine + H(+) [RHEA:12721]
  Location: Cytoplasm
  Evidence for the pathway: by sequence model
